Text mining of the figure suggests these Homo sapiens genes: CBS, DAO, CAT

Caption: Endogenous H2S production in mammalian systems. Mammalian cells mainly rely on the enzymatic pathways to generate H2S; however, nonenzymatic pathways are also responsible for a small portion of the production. There are four enzymatic pathways for the biosynthesis of H2S, including CBS, CSE, 3MST coupled with CAT, and 3MST coupled with DAO. The first three pathways utilize l-cysteine as a main precursor of H2S, whereas peroxisome-located DAO (blue circle) can catalyze d-cysteine into 3MP, which can be further transformed into H2S by 3MST. This d-cysteine pathway may exclusively exist in brain and kidney. In addition, CBS and CSE may generate H2S in the cytosol whereas 3MST mainly resides and synthesizes H2S in mitochondria (purple rectangle). A small portion of endogenous H2S is derived via nonenzymatic reduction (dotted green rectangle). In the presence of reducing equivalents such as NADPH and NADH, reactive sulfur species in persulfides, thiosulfate, and polysulfides are reduced into H2S and other metabolites. 3MP, 3-mercaptopyruvate; 3MST, 3-mercaptopyruvate sulfurtransferase; CAT, cysteine aminotransferase; CBS, cystathionine β-synthase; CSE, cystathionine γ-lyase; DAO, d-amino acid oxidase; H2S, hydrogen sulfide; NADH, nicotinamide adenine dinucleotide; NADPH, nicotinamide adenine dinucleotide phosphate. Color images are available online.
Paper: A Review of Hydrogen Sulfide Synthesis, Metabolism, and Measurement: Is Modulation of Hydrogen Sulfide a Novel Therapeutic for Cancer?. Xu Cao, et al. Antioxid Redox Signal. 2019 Jul 1;31(1):1-38. PMC6551999, F1
Pathway figure: A Review of Hydrogen Sulfide Synthesis, Metabolism, and Measurement: Is Modulation of Hydrogen Sulfide a Novel Therapeutic for Cancer?
